Diabetes Mellitus
Organism: Homo sapiens
Source: DisGeNet, disease

Members (29):
ADIPOQ, ADRB1, ALPK1, AOC3, CAT, CP, CPT1A, CYBB, FN1, INS, IRS1, KIF1A, KIF5B, LEPR, MAP3K5, MT-ATP6, MT2A, NCF1, NR1I2, NR1I3, POMC, PON1, PPARG, PTGS2, RAC1, SIRT1, SOD1, THBS2, ZFP57